systhane
Mus musculus, Comparative Toxicogenomics Database, MeSH C446685

Systhane results in increased expression of mRNA:
- Abcc4, Atg16l2, Cyp2c65, Gadd45b, Gstm3, Ndrg1, Nebl, Orm3, S100a8, Slco1a4, Tnfrsf19 (PMID 23970803)
- CES2, Cyp2c55, Cyp3a11, Gstt1 (PMID 16730040)
- Cyp2b10, Cyp3a13 (PMID 19010342)
- Cyp7a1 (PMID 36511616)

Systhane results in decreased expression of mRNA:
- Angptl1, Baiap2, Cyp2c40, Cyp2d26, Daam1, Gabra2, Gfra1, Hsd17b3, Hsd3b2, Mark2, Mthfd1, Or13c7 (PMID 16730040)
- Ddx46, Obp2a, Prlr (PMID 23970803)
- Nr1i3 (PMID 25949234)
- Ppara (PMID 25689681)

Systhane affects the expression of mRNA:
- Col1a2, Runx2, Sparc (PMID 24704097)

Systhane affects the activity of protein:
- Nfe2l2 (PMID 30114225)

Systhane results in decreased activity of protein:
- Stat5b (PMID 30114225)

Interactions in context:
- [Dietary Fats deficiency co-treated with systhane] results in increased expression of CD36 mRNA (PMID 36511616)
- [Dietary Fats deficiency co-treated with systhane] results in increased expression of CYP2B10 mRNA (PMID 36511616)
- [Dietary Fats deficiency co-treated with systhane] results in increased expression of CYP2C55 mRNA (PMID 36511616)
- [Dietary Fats deficiency co-treated with systhane] results in increased expression of CYP3A11 mRNA (PMID 36511616)
- systhane inhibits the reaction [GW 4064 results in decreased expression of CYP7A1 mRNA] (PMID 36511616)
- systhane inhibits the reaction [GW 4064 results in increased expression of FGF15 mRNA] (PMID 36511616)
- [Dietary Fats co-treated with Dietary Sucrose] affects the reaction [systhane affects the activity of NR1H4 protein] (PMID 36511616)
- Dietary Fats deficiency affects the reaction [systhane affects the activity of NR1H4 protein] (PMID 36511616)
- [Dietary Fats deficiency co-treated with systhane] results in decreased activity of NR1H4 protein (PMID 36511616)
- systhane inhibits the reaction [GW 4064 results in increased activity of NR1H4 protein] (PMID 36511616)
- [systhane co-treated with GW 4064] results in decreased expression of OBP2A mRNA (PMID 36511616)
- [Dietary Fats co-treated with Dietary Sucrose co-treated with systhane] results in increased expression of TNF mRNA (PMID 36511616)
- [Dietary Fats deficiency co-treated with systhane] results in increased expression of TNF mRNA (PMID 36511616)

Effects on cell and tissue processes:
- systhane affects cardiac muscle cell differentiation, in Embryonic Stem Cells (PMID 24704097)
